15-ketoprostaglandin E2
Mus musculus, Comparative Toxicogenomics Database, MeSH C026346

Interactions in context:
- HPGD protein results in increased chemical synthesis of 15-ketoprostaglandin E2 (PMID 20448048)
